Pathway: L-threonine degradation via oxydo-reductase pathway
Organism: Streptomyces avermitilis (strain ATCC 31267 / DSM 46492 / JCM 5070 / NBRC 14893 / NCIMB 12804 / NRRL 8165 / MA-4680)

Class: Amino-acid degradation

Sub-pathway: glycine from L-threonine
Step 1 of 2: L-threonine 3-dehydrogenase, gene tdh (SAV_1628), UniProt Q82MN2, EC 1.1.1.103
  L-threonine + NAD(+) = (2S)-2-amino-3-oxobutanoate + NADH + H(+) [RHEA:13161]
  Cofactors: Zn(2+)
  Location: Cytoplasm
  Function: Catalyzes the NAD(+)-dependent oxidation of L-threonine to 2-amino-3-ketobutyrate.
  Evidence for the pathway: by sequence model
